Isodonal
KEGG compound C09117

[Properties]
  Formula: C22H28O7
  Exact mass: 404.1835
  Mol weight: 404.45

[Classification]
  Phytochemical compounds > Terpenoids > Diterpenoids (C20) > Others

[Cross-references]
  CAS: 16964-56-0
  PubChem: 11309
  KNApSAcK: C00003443
  NIKKAJI: J347.155A
